MNXR137904: (S)-dihydroorotate:quinone oxidoreductase

Reaction: orotate + hydroquinone = (S)-dihydroorotate + 1,4-benzoquinone
Mass and charge balanced.
Compounds:
- orotate (MNXM235; chebi:30839), C5H3N2O4, charge -1, SMILES O=C1C=C(C(=O)[O-])NC(=O)N1
- hydroquinone (MNXM376; chebi:17594), C6H6O2, charge 0, SMILES OC1=CC=C(O)C=C1
- (S)-dihydroorotate (MNXM252; chebi:30864), C5H5N2O4, charge -1, SMILES O=C1C[C@@H](C(=O)[O-])NC(=O)N1
- 1,4-benzoquinone (MNXM740100; chebi:16509), C6H4O2, charge 0, SMILES O=C1C=CC(=O)C=C1
EC numbers: 1.3.5.2 (dihydroorotate dehydrogenase (quinone))

The same reaction in each source database:
- ModelSEED rxn14299 ((S)-dihydroorotate:quinone oxidoreductase; R01868; R_S__dihydroorotate_quinone_oxidoreductase): S-Dihydroorotate + Chinone = Orotate + Quinol
- ModelSEED rxn31423 (R__S__dihydroorotate_quinone_oxidoreductase; (S)-dihydroorotate:quinone oxidoreductase; R_R01868_c; R_S__dihydroorotate_quinone_oxidoreductase): S-Dihydroorotate + Chinone = Orotate + Quinol
